Caption: Proposed metabolic pathway for the generation of detected (poly)phenolic metabolites derived from 4′-hydroxy-3′-methoxycinnamic acid and its derivatives following the acute intake of purple WGB biscuits
Paper: Bioavailability and Metabolic Fate of (Poly)phenols from Hull-Less Purple Whole-Grain Barley in Humans. María-Engracia Cortijo-Alfonso, et al. Nutrients. 2025 Oct;17(19). PMC12526210, F7
Pathway figure: Bioavailability and Metabolic Fate of (Poly)phenols from Hull-Less Purple Whole-Grain Barley in Humans
